Harnessing ortho-Quinone Methides in Natural Product Biosynthesis and Biocatalysis
Harnessing ortho-Quinone Methides in Natural Product Biosynthesis and Biocatalysis. Trevor N. Purdy, et al. J Nat Prod. ;85(3):688-701. PMC9006567, F11

Leporin C (65) biosynthetic pathway. In the absence of LepI, 60 undergoes spontaneous dehydration and forms a mixture of nonenzymatic intramolecular Diels–Alder (IMDA) and hetero-Diels–Alder (hDA) products. Structures in gray are generated nonenzymatically. LepI can recycle endo-IMDA product 64 to stereoselectively produce leporin C (65).
